MNXR164565: 8-epi-inunolide synthase

Reaction: germacra-1(10),4,11(13)-trien-12-oate (MNXM1830) + a reduced flavin (MNXM728238) + O2 (MNXM735438) = an oxidized flavin (MNXM729100) + 8-epi-inunolide (MNXM746735) + 2 H2O (WATER)
Not balanced or not checked.
Compounds:
- germacra-1(10),4,11(13)-trien-12-oate (MNXM1830; chebi:61301), C15H21O2, charge -1, SMILES C=C(C(=O)[O-])[C@H]1C/C=C(\C)CC/C=C(\C)CC1
- a reduced flavin (MNXM728238; chebi:62787), C12H11N4O2*, charge 0, SMILES [*]N1C2=CC(C)=C(C)C=C2NC2=C1NC(=O)NC2=O
- O2 (MNXM735438; chebi:15379), O2, charge 0, SMILES O=O
- an oxidized flavin (MNXM729100; chebi:60531), C12H8N4O2*, charge -1, SMILES [*]N1C2=CC(C)=C(C)C=C2N=C2C(=O)[N-]C(=O)N=C21
- 8-epi-inunolide (MNXM746735; chebi:142470), C15H20O2, charge 0, SMILES C=C1C(=O)O[C@H]2C/C(C)=C/CC/C(C)=C/C[C@H]12
- H2O (WATER; mnx:WATER), H2O, charge 0, SMILES [H]O[H]
EC numbers: 1.14.14.170 (8-epi-inunolide synthase)

The same reaction in each source database:
- MetaCyc RXN-20051: germacra-1(10),4,11(13)-trien-12-oate + a reduced [NADPH-hemoprotein reductase] + dioxygen + H+ => 8-epi-inunolide + an oxidized [NADPH-hemoprotein reductase] + 2 H2O
